# Acute Kidney Tubular Necrosis
Organism: Homo sapiens
Source: DisGeNet, disease

Members (4):
1. FABP1, POMC, PPARA, SOD2